GSK-3 as a convergence point in hypertrophic signaling
Protein kinase cascades in the regulation of cardiac hypertrophy. Gerald W. Dorn, et al. J Clin Invest. 2005 Mar 1;115(3):527-537. PMC1052008, F3

GSK-3 as a convergence point in hypertrophic signaling. Inhibition of GSK-3 appears to be a key element in both adaptive and maladaptive hypertrophy. Growth factors, acting via Akt; neurohormonal mediators, acting via both Akt and PKCs (particularly PKCα); β-adrenergic agonists, acting via PKA; and biomechanical stress, acting via several mechanisms, possibly involving the integrin-linked kinase (ILK) or an ILK-associated protein, all lead to the inactivation of GSK-3. Therefore, GSK-3 appears to serve as a convergence point, integrating inputs from many prohypertrophic signals. Inhibition of GSK-3 releases a number of transcription factors from tonic inhibition, and also releases eIF2B, allowing activation of the protein synthetic machinery. Thus GSK-3 affects both key components of the response, reprogramming of gene expression and activation of protein synthesis. Additional negative regulators of GSK-3 not shown include the serum and glucocorticoid–induced kinase (SGK) and, possibly, the ERK pathway target p90 ribosomal S6 kinase (RSK1).

Possible Homo sapiens genes, matched automatically to the figure's text: PDK1, ILK, NFATC3, CTNNB1, GATA4
